Organism: Homo sapiens
Source: Almen2009, functional category of intercellular communication

Members (22):
ADGRA2, ADGRB2, ADGRB3, ADGRD1, ADGRD2, ADGRE4P, ADGRE5, ADGRF2P, ADGRF3, ADGRF5, ADGRG1, ADGRG2, ADGRG4, ADGRG6, ADGRG7, ADGRL1, ADGRL3, ADGRL4, ADGRV1, CELSR1, CELSR2, CELSR3

Category: adhesion